Energy metabolism
Organism: Homo sapiens. WikiPathways WP1541.
Classified as: energy metabolic pathway

"The PPARGC1A protein is a transcriptional coactivator that regulates the genes involved in energy metabolism. This protein interacts with the nuclear receptor PPARG, which permits the interaction of this protein with multiple transcription factors. This protein can interact with, and regulate the activities of, cAMP response element binding protein (CREB) and nuclear respiratory factors (NRFs). It provides a direct link between external physiological stimuli and the regulation of mitochondrial  biogenesis, and is a major factor that regulates muscle fiber type determination. This protein may be also involved in controlling blood pressure, regulating cellular cholesterol homoeostasis, and the development of obesity." 
Description source: Wikipedia

Proteins on this pathway have targeted assays available via the CPTAC Assay Portal

Interactions (the order is not curated; it follows the arrows of the diagram):
1. SIRT3 leads to (PRKAB1, PRKAB2, PRKAA1, PRKAA2)
2. SIRT3 leads to CREB1
3. CREB1 leads to PPARGC1A
4. PPARGC1A leads to PPARGC1A
5. (PRKAG3, PRKAG1, PRKAG2) leads to PPARGC1A
6. CAMK2G leads to (MEF2D, MEF2A, MEF2B, MEF2C)
7. (MEF2D, MEF2A, MEF2B, MEF2C) binds CREB1:PPARGC1A:ATF2 complex
8. (MEF2D, MEF2A, MEF2B, MEF2C) binds PPARGC1A
9. PPARGC1A leads to ESRRA
10. ESRRA leads to PPARGC1A
11. ESRRA leads to Unknown transcription factors
12. Unknown transcription factors -> GABPA (transcription/translation)
13. GABPA leads to PPARGC1A
14. GABPA binds PPARGC1A
15. MAPK14 inhibits MYBBP1A
16. MAPK14 leads to (MEF2D, MEF2A, MEF2B, MEF2C)
17. MYBBP1A inhibits CREB1:PPARGC1A:ATF2 complex
18. MYBBP1A leads to CREB1:PPARGC1A:ATF2 complex
19. MYBBP1A leads to (MEF2D, MEF2A, MEF2B, MEF2C)
20. PPARGC1A leads to PPARGC1A (catalysed by GSK3B)
21. (PPP3CA, PPP3R1, PPP3CB, PPP3CC, PPP3R2) leads to (MEF2D, MEF2A, MEF2B, MEF2C)
22. FOXO3 leads to FOXO3
23. FOXO3 leads to Muscular atrophy
24. SIRT1 leads to PPARGC1A (also taking part, side not shown in the drawing: Acetyl)
25. ATF2 -> PPARGC1A (transcription/translation)
26. CAMK4 leads to CREB1
27. PPARGC1A inhibits FOXO3
28. PPARGC1A -- FOXO1
29. HDAC1 leads to HDAC1 (catalysed by CAMK4)
30. HDAC1 inhibits (MEF2D, MEF2A, MEF2B, MEF2C)
31. Unknown transcription factors -> (TFB1M, TFB2M, TFAM) (transcription/translation)
32. Unknown transcription factors -> NRF1 (transcription/translation)
33. NRF1 binds PPARGC1A
34. NRF1 binds PPRC1
35. Unknown transcription factors -> (TFAM, TFB2M, TFB1M) (transcription/translation)
36. Unknown transcription factors -> (TFB1M, TFB2M) (transcription/translation)
37. EP300:PPARG:PPARGC1A:MED1:NCOA1 complex -> Transcription nuclear encoded genes (transcription/translation)
38. PPARA:PPARD complex -> UCP3 (transcription/translation)
39. PPARGC1A -> Post-transcriptional modification (transcription/translation) (promoted by PRMT1)
40. Unknown Transcription Factors -> UCP2 (transcription/translation)
41. PPARG:RXRA:PPARA:PPARGC1A complex -> Genes of mitochondrial fatty acid oxidation enzymes (transcription/translation)
42. Unknown transcription factors -> PPARGC1A (transcription/translation)

Also drawn, without a connecting line: PPARGC1A; PPARGC1B; PPARA; PPARD; PPARG

Genes and proteins (47): PPARG, TFAM, PPP3CA, PPARGC1A, PPARA, PPP3R1, PPP3CB, PRKAG3, EP300, GSK3B, PRKAB1, RXRA, PPARD, TFB1M, MEF2D, CREB1, PRKAB2, TFB2M, UCP2, NRF1, PRKAA1, MAPK14, MEF2A, FOXO1, GABPA, HDAC1, MEF2B, ESRRA, MYBBP1A, FOXO3, PRKAG1, ATF2, CAMK4, MEF2C, PPRC1, MED1, PPP3CC, SIRT1, UCP3, PPARGC1B, CAMK2G, PRMT1, SIRT3, PRKAG2, PPP3R2, PRKAA2, NCOA1

Metabolites: Acetyl (CHEBI:40574)

Diagram labels: CYTOPLASM; NUCLEUS; Imported to mitochondria; Pre-initiation complex
Notes on components:
- Acetyl: Changed ID to acetyl leaving group.